KSHV Kaposin B to p38 signaling pathway
KEGG network element N00187, Homo sapiens
Type: Pathogen

## Definition
MAPK14 -> (MK2+K12) -| TTP

## Steps
1. MAPK14 activates (MK2+K12) (MAPKAPK2+K12).
2. (MK2+K12) inhibits TTP (ZFP36).

## Perturbants
  K21656 (K12)  K12; KSHV protein K12

## Genes
  MAPK14; mitogen-activated protein kinase 14 (GeneID 1432)
  MAPKAPK2; mitogen-activated protein kinase-activated protein kinase 2 (GeneID 9261)
  ZFP36; ZFP36 ring finger protein (GeneID 7538)

## Network maps
  Other MAPK signaling (cancer) (nt06211)
  Kaposi sarcoma-associated herpesvirus (KSHV) (nt06164)

## Pathways
  Kaposi sarcoma-associated herpesvirus infection (hsa05167)

## Diseases
  Kaposi sarcoma (H00041)

## References
  McCormick C and Ganem D. The kaposin B protein of KSHV activates the p38/MK2 pathway and stabilizes cytokine mRNAs. Science 307:739-41 (2005) doi:10.1126/science.1105779
  Wang HW and Boshoff C. Linking Kaposi virus to cancer-associated cytokines. Trends Mol Med 11:309-12 (2005) doi:10.1016/j.molmed.2005.06.002
  Liang C et al. Immune evasion in Kaposi's sarcoma-associated herpes virus associated oncogenesis. Semin Cancer Biol 18:423-36 (2008) doi:10.1016/j.semcancer.2008.09.003
  Jarviluoma A and Ojala PM. Cell signaling pathways engaged by KSHV. Biochim Biophys Acta 1766:140-58 (2006) doi:10.1016/j.bbcan.2006.05.001
